Pcgf6 (MGI:MGI:1918291)
GO-CAM causal activity model. Organism: Mus musculus.

Annotated activities:
- Pcgf6 acts causally upstream of or within negative regulation of transcription by RNA polymerase II [sequence orthology: PMID 12167161]
- Pcgf6 has protein domain specific binding [sequence orthology: PMID 12167161]
Other statements:
- Pcgf6 (located in nucleus) [direct assay: PMID 12167161]